Pathway: pyruvate fermentation to lactate
Organism: Caenorhabditis elegans

Class: Fermentation

Sub-pathway: (S)-lactate from pyruvate
Step 1 of 1: L-lactate dehydrogenase, gene ldh-1, UniProt Q27888, EC 1.1.1.27
  (S)-lactate + NAD(+) = pyruvate + NADH + H(+) [RHEA:23444]
  Location: Cytoplasm
